Reaction catalysed:
- phosphate(out) + ATP + H2O = ADP + 2 phosphate(in) + H(+)
Rhea reactions: phosphate(out) + ATP + H2O = ADP + 2 phosphate(in) + H(+) (RHEA:24440)

Swiss-Prot proteins (381 in 303 organisms):
- Acinetobacter baylyi (strain ATCC 33305 / BD413 / ADP1): pstB (Q6FCW7)
- Aeropyrum pernix (strain ATCC 700893 / DSM 11879 / JCM 9820 / NBRC 100138 / K1): pstB (Q9YG51)
- Agrobacterium fabrum (strain C58 / ATCC 33970) (Agrobacterium tumefaciens (strain C58)): pstB (Q8UI76)
- Albidiferax ferrireducens (strain ATCC BAA-621 / DSM 15236 / T118) (Rhodoferax ferrireducens): pstB (Q221H2)
- Alcaligenes faecalis: pstB (Q6WB51)
- Alcanivorax borkumensis (strain ATCC 700651 / DSM 11573 / NCIMB 13689 / SK2): pstB (Q0VL18)
- Aliivibrio fischeri (strain ATCC 700601 / ES114) (Vibrio fischeri): pstB1 (Q5E4D8), pstB2 (Q5E3B8)
- Alkalilimnicola ehrlichii (strain ATCC BAA-1101 / DSM 17681 / MLHE-1): pstB (Q0A9K1)
- Anaeromyxobacter dehalogenans (strain 2CP-C): pstB (Q2IGQ6)
- Aquifex aeolicus (strain VF5): pstB (O67154)
- Archaeoglobus fulgidus (strain ATCC 49558 / DSM 4304 / JCM 9628 / NBRC 100126 / VC-16): pstB (O28912)
- Aromatoleum aromaticum (strain DSM 19018 / LMG 30748 / EbN1) (Azoarcus sp. (strain EbN1)): pstB (Q5P1F3)
- Bacillus anthracis: pstB (Q81LW6)
- Bacillus cereus (strain ATCC 10987 / NRS 248): pstB (Q730R7)
- Bacillus cereus (strain ATCC 14579 / DSM 31 / CCUG 7414 / JCM 2152 / NBRC 15305 / NCIMB 9373 / NCTC 2599 / NRRL B-3711): pstB (Q818I7)
- Bacillus cereus (strain ZK / E33L): pstB (Q634R8)
- Bacillus licheniformis (strain ATCC 14580 / DSM 13 / JCM 2505 / CCUG 7422 / NBRC 12200 / NCIMB 9375 / NCTC 10341 / NRRL NRS-1264 / Gibson 46): pstB1 (Q65HC0), pstB2 (Q65HB9)
- Bacillus subtilis (strain 168): pstB1 (P46342), pstB2 (P46341)
- Bacillus thuringiensis subsp. konkukian (strain 97-27): pstB (Q6HDP8)
- Bacteroides fragilis (strain ATCC 25285 / DSM 2151 / CCUG 4856 / JCM 11019 / LMG 10263 / NCTC 9343 / Onslow / VPI 2553 / EN-2): pstB (Q5LBQ4)
- Bacteroides fragilis (strain YCH46): pstB (Q64SM5)
- Bacteroides thetaiotaomicron (strain ATCC 29148 / DSM 2079 / JCM 5827 / CCUG 10774 / NCTC 10582 / VPI-5482 / E50): pstB (Q8A853)
- Bartonella henselae (strain ATCC 49882 / DSM 28221 / CCUG 30454 / Houston 1) (Rochalimaea henselae): pstB (Q6G4T6)
- Bartonella quintana (strain Toulouse) (Rochalimaea quintana): pstB (Q6G0L7)
- Bdellovibrio bacteriovorus (strain ATCC 15356 / DSM 50701 / NCIMB 9529 / HD100): pstB (Q6MMH0)
- Bifidobacterium longum (strain NCC 2705): pstB (Q8G7F4)
- Bordetella avium (strain 197N): pstB (Q2KVN7)
- Bordetella bronchiseptica (strain ATCC BAA-588 / NCTC 13252 / RB50) (Alcaligenes bronchisepticus): pstB (Q7WMC3)
- Bordetella parapertussis (strain 12822 / ATCC BAA-587 / NCTC 13253): pstB (Q7W8Q6)
- Bordetella pertussis (strain Tohama I / ATCC BAA-589 / NCTC 13251): pstB (Q7VZ66)
- Borrelia garinii subsp. bavariensis (strain ATCC BAA-2496 / DSM 23469 / PBi) (Borreliella bavariensis): pstB (Q662E6)
- Borreliella afzelii (strain PKo) (Borrelia afzelii): pstB (Q0SNU4)
- Borreliella burgdorferi (strain ATCC 35210 / DSM 4680 / CIP 102532 / B31) (Borrelia burgdorferi): pstB (O51236)
- Bradyrhizobium diazoefficiens (strain JCM 10833 / BCRC 13528 / IAM 13628 / NBRC 14792 / USDA 110): pstB (Q89VF2)
- Brucella abortus (strain 2308): pstB (Q2YQT8)
- Brucella abortus biovar 1 (strain 9-941): pstB (Q57AC2)
- Brucella melitensis biotype 1 (strain ATCC 23456 / CCUG 17765 / NCTC 10094 / 16M): pstB (P63361)
- Brucella suis biovar 1 (strain 1330): pstB (P63362)
- Burkholderia lata (strain ATCC 17760 / DSM 23089 / LMG 22485 / NCIMB 9086 / R18194 / 383): pstB (Q39HM4)
- Burkholderia mallei (strain ATCC 23344): pstB (Q62L74)
- Burkholderia orbicola (strain AU 1054): pstB (Q1BXC3)
- Burkholderia pseudomallei (strain 1710b): pstB (Q3JTS8)
- Burkholderia pseudomallei (strain K96243): pstB (Q63V79)
- Burkholderia sp: pstB (Q9XBG1)
- Burkholderia thailandensis (strain ATCC 700388 / DSM 13276 / CCUG 48851 / CIP 106301 / E264): pstB (Q2SUW7)
- Caldanaerobacter subterraneus subsp. tengcongensis (strain DSM 15242 / JCM 11007 / NBRC 100824 / MB4) (Thermoanaerobacter tengcongensis): pstB1 (Q8RCU0), pstB2 (Q8R9I2)
- Campylobacter jejuni (strain RM1221): pstB (Q5HVF4)
- Campylobacter jejuni subsp. jejuni serotype O:2 (strain ATCC 700819 / NCTC 11168): pstB (Q9PHQ1)
- Carboxydothermus hydrogenoformans (strain ATCC BAA-161 / DSM 6008 / Z-2901): pstB (Q3AAA4)
- Caulobacter vibrioides (strain ATCC 19089 / CIP 103742 / CB 15) (Caulobacter crescentus): pstB (P0CAT6)
- Caulobacter vibrioides (strain NA1000 / CB15N) (Caulobacter crescentus): pstB (B8GYG4)
- Cereibacter sphaeroides (strain ATCC 17023 / DSM 158 / JCM 6121 / CCUG 31486 / LMG 2827 / NBRC 12203 / NCIMB 8253 / ATH 2.4.1.) (Rhodobacter sphaeroides): pstB (Q3J376)
- Chelativorans sp. (strain BNC1): pstB (Q11DN5)
- Chlorobaculum tepidum (strain ATCC 49652 / DSM 12025 / NBRC 103806 / TLS) (Chlorobium tepidum): pstB (Q8KDZ5)
- Chlorobium chlorochromatii (strain CaD3): pstB (Q3ATA4)
- Chlorobium luteolum (strain DSM 273 / BCRC 81028 / 2530) (Pelodictyon luteolum): pstB (Q3B3H7)
- Chromobacterium violaceum (strain ATCC 12472 / DSM 30191 / JCM 1249 / CCUG 213 / NBRC 12614 / NCIMB 9131 / NCTC 9757 / MK): pstB (Q7NZI7)
- Chromohalobacter israelensis (strain ATCC BAA-138 / DSM 3043 / CIP 106854 / NCIMB 13768 / 1H11) (Chromohalobacter salexigens): pstB1 (Q1QXH6), pstB2 (Q1QSE9)
- Clostridioides difficile (strain 630) (Peptoclostridium difficile): pstB (Q180A5)
- Clostridium acetobutylicum (strain ATCC 824 / DSM 792 / JCM 1419 / IAM 19013 / LMG 5710 / NBRC 13948 / NRRL B-527 / VKM B-1787 / 2291 / W): pstB (Q97IE0)
- Clostridium perfringens (strain 13 / Type A): pstB (Q8XMP8)
- Clostridium perfringens (strain ATCC 13124 / DSM 756 / JCM 1290 / NCIMB 6125 / NCTC 8237 / Type A): pstB (Q0TTG6)
- Clostridium perfringens (strain SM101 / Type A): pstB (Q0SVB6)
- Clostridium tetani (strain Massachusetts / E88): pstB (Q895Y0)
- Colwellia psychrerythraea (strain 34H / ATCC BAA-681) (Vibrio psychroerythus): pstB (Q47Y12)
- Corynebacterium efficiens (strain DSM 44549 / YS-314 / AJ 12310 / JCM 11189 / NBRC 100395): pstB (Q8FMN9)
- Corynebacterium glutamicum (strain ATCC 13032 / DSM 20300 / JCM 1318 / BCRC 11384 / CCUG 27702 / LMG 3730 / NBRC 12168 / NCIMB 10025 / NRRL B-2784 / 534): pstB (Q8NMK1)
- Corynebacterium jeikeium (strain K411): pstB (Q4JXC5)
- Cupriavidus metallidurans (strain ATCC 43123 / DSM 2839 / NBRC 102507 / CH34) (Ralstonia metallidurans): pstB (Q1LLB5)
- Cupriavidus pinatubonensis (strain JMP 134 / LMG 1197) (Cupriavidus necator (strain JMP 134)): pstB (Q46ZA5)
- Cutibacterium acnes (strain DSM 16379 / KPA171202) (Propionibacterium acnes): pstB (Q6AAX3)
- Cytophaga hutchinsonii (strain ATCC 33406 / DSM 1761 / CIP 103989 / NBRC 15051 / NCIMB 9469 / D465): pstB (Q11NG0)
- Dechloromonas aromatica (strain RCB): pstB (Q47A37)
- Dehalococcoides mccartyi (strain ATCC BAA-2266 / KCTC 15142 / 195) (Dehalococcoides ethenogenes (strain 195)): pstB (Q3ZA58)
- Dehalococcoides mccartyi (strain CBDB1): pstB (Q3ZWN4)
- Deinococcus geothermalis (strain DSM 11300 / CIP 105573 / AG-3a): pstB (Q1J0N0)
- Deinococcus radiodurans (strain ATCC 13939 / DSM 20539 / JCM 16871 / CCUG 27074 / LMG 4051 / NBRC 15346 / NCIMB 9279 / VKM B-1422 / R1): pstB (Q9RYZ3)
- Desulfitobacterium hafniense (strain Y51): pstB (Q24PY8)
- Desulfotalea psychrophila (strain LSv54 / DSM 12343): pstB (Q6AM16)
- Edwardsiella tarda: pstB (Q9AML4)
- Ehrlichia ruminantium (strain Gardel): pstB (Q5FFT1)
- Ehrlichia ruminantium (strain Welgevonden): pstB (Q5HAV5)
- Enterobacter cloacae: pstB (O32487)
- Enterococcus faecalis (strain ATCC 700802 / V583): pstB1 (Q834B4), pstB2 (Q834B3)
- Escherichia coli (strain K12): pstB (P0AAH0)
- Escherichia coli (strain UTI89 / UPEC): pstB (Q1R4L0)
- Escherichia coli O157:H7: pstB (P0AAH2)
- Escherichia coli O6:H1 (strain CFT073 / ATCC 700928 / UPEC): pstB (P0AAH1)
- Escherichia coli O6:K15:H31 (strain 536 / UPEC): pstB (Q0TAY4)
- Frankia casuarinae (strain DSM 45818 / CECT 9043 / HFP020203 / CcI3): pstB (Q2J534)
- Geobacillus kaustophilus (strain HTA426): pstB (Q5KX47)
- Geobacter metallireducens (strain ATCC 53774 / DSM 7210 / GS-15): pstB (Q39S52)
- Geobacter sulfurreducens (strain ATCC 51573 / DSM 12127 / PCA): pstB (Q74E68)
- Gloeobacter violaceus (strain ATCC 29082 / PCC 7421): pstB1 (Q7NPP4), pstB2 (Q7NNG3)
- Gluconobacter oxydans (strain 621H) (Gluconobacter suboxydans): pstB (Q5FT15)
- Granulibacter bethesdensis (strain ATCC BAA-1260 / CGDNIH1): pstB (Q0BTP1)
- Haemophilus influenzae (strain 86-028NP): pstB (Q4QK92)
- Hahella chejuensis (strain KCTC 2396): pstB (Q2SNX4)
- Halalkalibacterium halodurans (strain ATCC BAA-125 / DSM 18197 / FERM 7344 / JCM 9153 / C-125) (Bacillus halodurans): pstB (Q9K8L5)
- Haloarcula marismortui (strain ATCC 43049 / DSM 3752 / JCM 8966 / VKM B-1809) (Halobacterium marismortui): pstB1 (Q5V225), pstB2 (Q5V0G3)
- Halobacterium salinarum (strain ATCC 700922 / JCM 11081 / NRC-1) (Halobacterium halobium): pstB1 (Q9HS13), pstB2 (Q9HML8)
- Haloquadratum walsbyi (strain DSM 16790 / HBSQ001): pstB (Q18K56)
- Heliobacterium mobile (Heliobacillus mobilis): pstB (Q8GDV4)
- Hydrogenovibrio crunogenus (strain DSM 25203 / XCL-2) (Thiomicrospira crunogena): pstB (Q31I88)
- Hyphomonas neptunium (strain ATCC 15444): pstB (Q0C0L5)
- Idiomarina loihiensis (strain ATCC BAA-735 / DSM 15497 / L2-TR): pstB (Q5QVB0)
- Jannaschia sp. (strain CCS1): pstB (Q28Q03)
- Koribacter versatilis (strain Ellin345): pstB (Q1IMC7)
- Lactiplantibacillus plantarum (strain ATCC BAA-793 / NCIMB 8826 / WCFS1) (Lactobacillus plantarum): pstB1 (Q88YK8), pstB2 (Q88YK7)
- Lactobacillus acidophilus (strain ATCC 700396 / NCK56 / N2 / NCFM): pstB1 (Q5FM18), pstB2 (Q5FM17)
- Lactobacillus delbrueckii subsp. bulgaricus (strain ATCC 11842 / DSM 20081 / BCRC 10696 / JCM 1002 / NBRC 13953 / NCIMB 11778 / NCTC 12712 / WDCM 00102 / Lb 14): pstB (Q1GAD3)
- Lactobacillus johnsonii (strain CNCM I-12250 / La1 / NCC 533): pstB1 (Q74KF9), pstB2 (Q74KF8)
- Lactococcus lactis subsp. lactis (strain IL1403) (Streptococcus lactis): pstB1 (Q9CEW8), pstB2 (Q9CEW7)
- Latilactobacillus sakei subsp. sakei (strain 23K) (Lactobacillus sakei subsp. sakei): pstB1 (Q38YC2), pstB2 (Q38YC1)
- Leifsonia xyli subsp. xyli (strain CTCB07): pstB (Q6ADG4)
- Ligilactobacillus salivarius (strain UCC118) (Lactobacillus salivarius): pstB1 (Q1WUX2), pstB2 (Q1WUX1)
- Listeria innocua serovar 6a (strain ATCC BAA-680 / CLIP 11262): pstB1 (P63364), pstB2 (Q927Z7)
- Listeria monocytogenes serotype 4b (strain F2365): pstB1 (Q71WT3), pstB2 (Q71WT2)
- Listeria monocytogenes serovar 1/2a (strain ATCC BAA-679 / EGD-e): pstB1 (P63363), pstB2 (Q8Y4E9)
- Malacoplasma penetrans (strain HF-2) (Mycoplasma penetrans): pstB (Q8EUJ1)
- Maricaulis maris (strain MCS10) (Caulobacter maris): pstB (Q0ASG3)
- Mesoplasma florum (strain ATCC 33453 / NBRC 100688 / NCTC 11704 / L1) (Acholeplasma florum): pstB (Q6F1N1)
- Mesorhizobium japonicum (strain LMG 29417 / CECT 9101 / MAFF 303099) (Mesorhizobium loti (strain MAFF 303099)): pstB (Q98FL5)
- Methanocaldococcus jannaschii (strain ATCC 43067 / DSM 2661 / JAL-1 / JCM 10045 / NBRC 100440) (Methanococcus jannaschii): pstB (Q58418)
- Methanococcoides burtonii (strain DSM 6242 / NBRC 107633 / OCM 468 / ACE-M): pstB (Q12XW6)
- Methanococcus maripaludis (strain DSM 14266 / JCM 13030 / NBRC 101832 / S2 / LL): pstB (Q6LY93)
- Methanopyrus kandleri (strain AV19 / DSM 6324 / JCM 9639 / NBRC 100938): pstB (Q8TUR7)
- Methanosarcina acetivorans (strain ATCC 35395 / DSM 2834 / JCM 12185 / C2A): pstB (Q8TSA8)
- Methanosarcina barkeri (strain Fusaro / DSM 804): pstB (Q46BM0)
- Methanosarcina mazei (strain ATCC BAA-159 / DSM 3647 / Goe1 / Go1 / JCM 11833 / OCM 88) (Methanosarcina frisia): pstB (Q8PVF6)
- Methanosphaera stadtmanae (strain ATCC 43021 / DSM 3091 / JCM 11832 / MCB-3): pstB (Q2NHW1)
- Methanospirillum hungatei JF-1 (strain ATCC 27890 / DSM 864 / NBRC 100397 / JF-1): pstB (Q2FTF8)
- Methanothermobacter thermautotrophicus (strain ATCC 29096 / DSM 1053 / JCM 10044 / NBRC 100330 / Delta H) (Methanobacterium thermoautotrophicum): pstB (O27764)
- Methylobacillus flagellatus (strain ATCC 51484 / DSM 6875 / VKM B-1610 / KT): pstB (Q1H377)
- Methylococcus capsulatus (strain ATCC 33009 / NCIMB 11132 / Bath): pstB (Q609Z8)
- Moorella thermoacetica (strain ATCC 39073 / JCM 9320): pstB (Q2RM86)
- Mycobacterium bovis (strain ATCC BAA-935 / AF2122/97): pstB1 (Q7U172), pstB2 (Q7U0Z9)
- Mycobacterium intracellulare: pstB (Q49588)
- Mycobacterium leprae (strain TN): pstB (Q50046)
- Mycobacterium sp. (strain MCS): pstB (Q1B3B4)
- Mycobacterium tuberculosis (strain ATCC 25618 / H37Rv): pstB1 (P9WQL1), pstB2 (P9WQK9)
- Mycobacterium tuberculosis (strain CDC 1551 / Oshkosh): pstB1 (P9WQL0), pstB2 (P9WQK8)
- Mycolicibacterium paratuberculosis (strain ATCC BAA-968 / K-10) (Mycobacterium paratuberculosis): pstB (Q743D1)
- Mycolicibacterium smegmatis (Mycobacterium smegmatis): pstB (P0C560)
- Mycolicibacterium smegmatis (strain ATCC 700084 / mc(2)155) (Mycobacterium smegmatis): phnC (A0QQ70), pstB (A0R4C0)
- Mycoplasma capricolum subsp. capricolum (strain California kid / ATCC 27343 / NCTC 10154): pstB (Q2SS06)
- Mycoplasma mobile (strain ATCC 43663 / 163K / NCTC 11711) (Mesomycoplasma mobile): pstB (Q6KIS8)
- Mycoplasma mycoides subsp. mycoides SC (strain CCUG 32753 / NCTC 10114 / PG1): pstB (Q6MTC1)
- Mycoplasmoides gallisepticum (strain R(low / passage 15 / clone 2)) (Mycoplasma gallisepticum): pstB (Q7NC40)
- Mycoplasmoides genitalium (strain ATCC 33530 / DSM 19775 / NCTC 10195 / G37) (Mycoplasma genitalium): pstB (P47650)
- Mycoplasmoides pneumoniae (strain ATCC 29342 / M129 / Subtype 1) (Mycoplasma pneumoniae): pstB (P75186)
- Myxococcus xanthus (strain DK1622): pstB (Q1D320)
- Natronomonas pharaonis (strain ATCC 35678 / DSM 2160 / CIP 103997 / JCM 8858 / NBRC 14720 / NCIMB 2260 / Gabara) (Halobacterium pharaonis): pstB1 (Q3IS07), pstB2 (Q3IQI3), pstB3 (Q3IM36)
- Nitratidesulfovibrio vulgaris (strain ATCC 29579 / DSM 644 / CCUG 34227 / NCIMB 8303 / VKM B-1760 / Hildenborough) (Desulfovibrio vulgaris): pstB (Q72D46)
- Nitrobacter hamburgensis (strain DSM 10229 / NCIMB 13809 / X14): pstB (Q1QQH1)
- Nitrobacter winogradskyi (strain ATCC 25391 / DSM 10237 / CIP 104748 / NCIMB 11846 / Nb-255): pstB (Q3SVB5)
- Nitrosococcus oceani (strain ATCC 19707 / BCRC 17464 / JCM 30415 / NCIMB 11848 / C-107): pstB1 (Q3JDJ6), pstB2 (Q3J8J2)
- Nitrosomonas europaea (strain ATCC 19718 / CIP 103999 / KCTC 2705 / NBRC 14298): pstB (Q82VR4)
- Nitrosospira multiformis (strain ATCC 25196 / NCIMB 11849 / C 71): pstB (Q2YA30)
- Nocardia farcinica (strain IFM 10152): pstB (Q5Z293)
- Nostoc sp. (strain PCC 7120 / SAG 25.82 / UTEX 2576): pstB1 (Q8YYE3), pstB2 (Q8YYE2), pstB3 (Q8YNJ3)
- Novosphingobium aromaticivorans (strain ATCC 700278 / DSM 12444 / CCUG 56034 / CIP 105152 / NBRC 16084 / F199): pstB (Q2G607)
- Oceanobacillus iheyensis (strain DSM 14371 / CIP 107618 / JCM 11309 / KCTC 3954 / HTE831): pstB (Q8ELT4)
- Oleidesulfovibrio alaskensis (strain ATCC BAA-1058 / DSM 17464 / G20) (Desulfovibrio alaskensis): pstB (Q30YR3)
- Paraburkholderia xenovorans (strain LB400): pstB (Q13W55)
- Paramagnetospirillum magneticum (strain ATCC 700264 / AMB-1) (Magnetospirillum magneticum): pstB1 (Q2W8B4), pstB2 (Q2W7J9), pstB3 (Q2VYP7)
- Parasynechococcus marenigrum (strain WH8102): pstB (Q7U6R4)
- Pasteurella multocida (strain Pm70): pstB (Q9CNJ7)
- Pectobacterium atrosepticum (strain SCRI 1043 / ATCC BAA-672) (Erwinia carotovora subsp. atroseptica): pstB1 (Q6D2D5), pstB2 (Q6CYN3)
- Pelagibacter ubique (strain HTCC1062): pstB (Q4FLF6)
- Photobacterium profundum (strain SS9): pstB1 (Q6LU82), pstB2 (Q6LSC4)
- Photorhabdus laumondii subsp. laumondii (strain DSM 15139 / CIP 105565 / TT01) (Photorhabdus luminescens subsp. laumondii): pstB (Q7N9U4)
- Polaromonas sp. (strain JS666 / ATCC BAA-500): pstB (Q12BB2)
- Prochlorococcus marinus (strain MIT 9312): pstB (Q31BF6)
- Prochlorococcus marinus (strain MIT 9313): pstB (Q7V7P0)
- Prochlorococcus marinus (strain NATL2A): pstB (Q46L27)
- Prochlorococcus marinus (strain SARG / CCMP1375 / SS120): pstB (Q7VCZ3)
- Prochlorococcus marinus subsp. pastoris (strain CCMP1986 / NIES-2087 / MED4): pstB (Q7V1X3)
- Pseudoalteromonas atlantica (strain T6c / ATCC BAA-1087): pstB (Q15QL7)
- Pseudoalteromonas translucida (strain TAC 125): pstB (Q3ILC5)
- Pseudomonas aeruginosa (strain ATCC 15692 / DSM 22644 / CIP 104116 / JCM 14847 / LMG 12228 / 1C / PRS 101 / PAO1): pstB (Q51546)
- Pseudomonas fluorescens (strain ATCC BAA-477 / NRRL B-23932 / Pf-5): pstB (Q4K3K9)
- Pseudomonas fluorescens (strain Pf0-1): pstB (Q3K4F5)
- Pseudomonas putida (Arthrobacter siderocapsulatus): pstB (Q9Z411)
- Pseudomonas putida (strain ATCC 47054 / DSM 6125 / CFBP 8728 / NCIMB 11950 / KT2440): pstB1 (Q88JJ0), pstB2 (Q88C57)
- Pseudomonas savastanoi pv. phaseolicola (strain 1448A / Race 6) (Pseudomonas syringae pv. phaseolicola (strain 1448A / Race 6)): pstB1 (Q48HD9), pstB2 (Q48BP8)
- Pseudomonas syringae pv. syringae (strain B728a): pstB1 (Q4ZRT7), pstB2 (Q4ZLA7)
- Pseudomonas syringae pv. tomato (strain ATCC BAA-871 / DC3000): pstB1 (Q880A6), pstB2 (Q87U31)
- Psychrobacter arcticus (strain DSM 17307 / VKM B-2377 / 273-4): pstB (Q4FQD1)
- Psychrobacter cryohalolentis (strain ATCC BAA-1226 / DSM 17306 / VKM B-2378 / K5): pstB (Q1Q8K4)
- Pyrobaculum aerophilum (strain ATCC 51768 / DSM 7523 / JCM 9630 / CIP 104966 / NBRC 100827 / IM2): pstB (Q8ZX91)
- Pyrococcus abyssi (strain GE5 / Orsay): pstB (Q9UZU7)
- Pyrococcus furiosus (strain ATCC 43587 / DSM 3638 / JCM 8422 / Vc1): pstB (Q8U242)
- Ralstonia nicotianae (strain ATCC BAA-1114 / GMI1000) (Ralstonia solanacearum): pstB (Q8XZ72)
- Rhizobium etli (strain ATCC 51251 / DSM 11541 / JCM 21823 / NBRC 15573 / CFN 42): pstB (Q2KCV5)
- Rhizobium johnstonii (strain DSM 114642 / LMG 32736 / 3841) (Rhizobium leguminosarum bv. viciae): pstB1 (Q1MLW4), pstB2 (Q1MIN0)
- Rhizobium meliloti (strain 1021) (Ensifer meliloti) (Sinorhizobium meliloti): pstB (Q92SA1)
- Rhodococcus jostii (strain RHA1): pstB (Q0S736)
- Rhodopirellula baltica (strain DSM 10527 / NCIMB 13988 / SH1): pstB (Q7UP21)
- Rhodopseudomonas palustris (strain ATCC BAA-98 / CGA009): pstB (Q6N0I5)
- Rhodopseudomonas palustris (strain BisB18): pstB (Q20WP4)
- Rhodopseudomonas palustris (strain BisB5): pstB (Q13CR0)
- Rhodopseudomonas palustris (strain HaA2): pstB (Q2J220)
- Rhodospirillum rubrum (strain ATCC 11170 / ATH 1.1.1 / DSM 467 / LMG 4362 / NCIMB 8255 / S1): pstB (Q2RWU0)
- Roseobacter denitrificans (strain ATCC 33942 / OCh 114) (Erythrobacter sp. (strain OCh 114)) (Roseobacter denitrificans): pstB (Q166A0)
- Rubrobacter xylanophilus (strain DSM 9941 / JCM 11954 / NBRC 16129 / PRD-1): pstB (Q1AXT9)
- Ruegeria pomeroyi (strain ATCC 700808 / DSM 15171 / DSS-3) (Silicibacter pomeroyi): pstB (Q5LS19)
- Ruegeria sp. (strain TM1040) (Silicibacter sp.): pstB (Q1GH74)
- Saccharolobus solfataricus (strain ATCC 35092 / DSM 1617 / JCM 11322 / P2) (Sulfolobus solfataricus): pstB (Q97ZT9)
- Saccharophagus degradans (strain 2-40 / ATCC 43961 / DSM 17024): pstB (Q21E72)
- Salinibacter ruber (strain DSM 13855 / M31): pstB (Q2S081)
- Salmonella choleraesuis (strain SC-B67): pstB (Q57HY8)
- Salmonella paratyphi A (strain ATCC 9150 / SARB42): pstB (Q5PKW4)
- Salmonella typhi: pstB (P63366)
- Salmonella typhimurium (strain LT2 / SGSC1412 / ATCC 700720): pstB (P63365)
- Shewanella denitrificans (strain OS217 / ATCC BAA-1090 / DSM 15013): pstB (Q12L15)
- Shewanella frigidimarina (strain NCIMB 400): pstB (Q084V3)
- Shewanella oneidensis (strain ATCC 700550 / JCM 31522 / CIP 106686 / LMG 19005 / NCIMB 14063 / MR-1): pstB1 (Q8EG82), pstB2 (Q8E9I8)
- Shewanella sp. (strain MR-4): pstB (Q0HH38)
- Shewanella sp. (strain MR-7): pstB (Q0HTE5)
- Shigella boydii serotype 4 (strain Sb227): pstB (Q31UX2)
- Shigella dysenteriae serotype 1 (strain Sd197): pstB (Q329R2)
- Shigella flexneri: pstB (P0AAH3)
- Shigella sonnei (strain Ss046): pstB (Q3YVL7)
- Shouchella clausii (strain KSM-K16) (Alkalihalobacillus clausii): pstB1 (Q5WET8), pstB2 (Q5WET7)
- Sphingopyxis alaskensis (strain DSM 13593 / LMG 18877 / RB2256) (Sphingomonas alaskensis): pstB (Q1GUY1)
- Spiroplasma kunkelii: pstB (Q6XYT0)
- Staphylococcus aureus (strain COL): pstB (P69881)
- Staphylococcus aureus (strain MRSA252): pstB (Q6GH21)
- Staphylococcus aureus (strain MSSA476): pstB (Q6G9H4)
- Staphylococcus aureus (strain MW2): pstB (P69880)
- Staphylococcus aureus (strain Mu50 / ATCC 700699): pstB (P69878)
- Staphylococcus aureus (strain N315): pstB (P69879)
- Staphylococcus aureus (strain NCTC 8325 / PS 47): pstB (Q2FYQ0)
- Staphylococcus aureus (strain USA300): pstB (Q2FH51)
- Staphylococcus aureus (strain bovine RF122 / ET3-1): pstB (Q2YXY2)
- Staphylococcus epidermidis (strain ATCC 12228 / FDA PCI 1200): pstB (Q8CPA1)
- Staphylococcus epidermidis (strain ATCC 35984 / DSM 28319 / BCRC 17069 / CCUG 31568 / BM 3577 / RP62A): pstB (Q5HPF5)
- Staphylococcus haemolyticus (strain JCSC1435): pstB (Q4L691)
- Staphylococcus saprophyticus subsp. saprophyticus (strain ATCC 15305 / DSM 20229 / NCIMB 8711 / NCTC 7292 / S-41): pstB (Q49XI8)
- Streptococcus agalactiae serotype III (strain NEM316): pstB1 (P63367), pstB2 (P63369), pstB3 (P63371)
- Streptococcus agalactiae serotype Ia (strain ATCC 27591 / A909 / CDC SS700): pstB1 (Q3K199), pstB2 (Q3K198), pstB3 (Q3JYY5)
- Streptococcus agalactiae serotype V (strain ATCC BAA-611 / 2603 V/R): pstB1 (P63368), pstB2 (P63370), pstB3 (P63372)
- Streptococcus mutans serotype c (strain ATCC 700610 / UA159): pstB1 (Q8DU24), pstB2 (Q8DU23)
- Streptococcus pneumoniae (strain ATCC BAA-255 / R6): pstB1 (P63374), pstB2 (Q8DPB4), pstB3 (P0A2V9)
- Streptococcus pneumoniae serotype 4 (strain ATCC BAA-334 / TIGR4): pstB1 (P63373), pstB2 (Q97Q34), pstB3 (P0A2V8)
- Streptococcus pyogenes serotype M1: pstB1 (P63375), pstB2 (P63378)
- Streptococcus pyogenes serotype M12 (strain MGAS2096): pstB1 (Q1JBJ5), pstB2 (Q1JBJ4)
- Streptococcus pyogenes serotype M12 (strain MGAS9429): pstB1 (Q1JLH7), pstB2 (Q1JLH6)
- Streptococcus pyogenes serotype M18 (strain MGAS8232): pstB1 (P63377), pstB2 (Q8P0V3)
- Streptococcus pyogenes serotype M2 (strain MGAS10270): pstB1 (Q1JGL3), pstB2 (Q1JGL2)
- Streptococcus pyogenes serotype M28 (strain MGAS6180): pstB1 (Q48TC3), pstB2 (Q48TC2)
- Streptococcus pyogenes serotype M3 (strain ATCC BAA-595 / MGAS315): pstB1 (P0CZ36), pstB2 (P0CZ38)
- Streptococcus pyogenes serotype M3 (strain SSI-1): pstB1 (P0CZ37), pstB2 (P0CZ39)
- Streptococcus pyogenes serotype M4 (strain MGAS10750): pstB1 (Q1J6D2), pstB2 (Q1J6D1)
- Streptococcus pyogenes serotype M6 (strain ATCC BAA-946 / MGAS10394): pstB1 (Q5XBY7), pstB2 (Q5XBY6)
- Streptococcus thermophilus (strain ATCC BAA-250 / LMG 18311): pstB1 (Q5M4F3), pstB2 (Q5M4F2)
- Streptococcus thermophilus (strain CNRZ 1066): pstB1 (Q5LZU3), pstB2 (Q5LZU2)
- Streptomyces avermitilis (strain ATCC 31267 / DSM 46492 / JCM 5070 / NBRC 14893 / NCIMB 12804 / NRRL 8165 / MA-4680): pstB (Q82G23)
- Streptomyces coelicolor (strain ATCC BAA-471 / A3(2) / M145): pstB (Q9KZW2)
- Streptomyces griseus: pstB (Q9EUS2)
- Sulfurimonas denitrificans (strain ATCC 33889 / DSM 1251) (Thiomicrospira denitrificans (strain ATCC 33889 / DSM 1251)): pstB (Q30PC0)
- Symbiobacterium thermophilum (strain DSM 24528 / JCM 14929 / IAM 14863 / T): pstB1 (Q67RG2), pstB2 (Q67RE7)
- Synechococcus elongatus (strain ATCC 33912 / PCC 7942 / FACHB-805) (Anacystis nidulans R2): pstB (Q31KE8)
- Synechococcus sp. (strain ATCC 27144 / PCC 6301 / SAUG 1402/1) (Anacystis nidulans): pstB (Q5N1G5)
- Synechococcus sp. (strain CC9311): pstB (Q0IAC3)
- Synechococcus sp. (strain CC9605): pstB (Q3AJS9)
- Synechococcus sp. (strain CC9902): pstB (Q3AXX4)
- Synechococcus sp. (strain JA-2-3B'a(2-13)) (Cyanobacteria bacterium Yellowstone B-Prime): pstB1 (Q2JMJ0), pstB2 (Q2JKC2)
- Synechococcus sp. (strain JA-3-3Ab) (Cyanobacteria bacterium Yellowstone A-Prime): pstB1 (Q2JUA1), pstB2 (Q2JTU3)
- Synechocystis sp. (strain ATCC 27184 / PCC 6803 / Kazusa): pstB1 (Q55196), pstB2 (Q55195), pstB3 (P73788)
- Syntrophotalea carbinolica (strain DSM 2380 / NBRC 103641 / GraBd1) (Pelobacter carbinolicus): pstB (Q3A6U0)
- Syntrophus aciditrophicus (strain SB): pstB (Q2LTG0)
- Thermobifida fusca (strain YX): pstB (Q47L96)
- Thermococcus kodakarensis (strain ATCC BAA-918 / JCM 12380 / KOD1) (Pyrococcus kodakaraensis (strain KOD1)): pstB (Q5JEP9)
- Thermosynechococcus vestitus (strain NIES-2133 / IAM M-273 / BP-1): pstB (Q8DGZ3)
- Thermotoga maritima (strain ATCC 43589 / DSM 3109 / JCM 10099 / NBRC 100826 / MSB8): pstB (Q9X0Y8)
- Thermus thermophilus (strain ATCC 27634 / DSM 579 / HB8): pstB (Q5SLN1)
- Thermus thermophilus (strain ATCC BAA-163 / DSM 7039 / HB27): pstB (Q72GX5)
- Thiobacillus denitrificans (strain ATCC 25259 / T1): pstB (Q3SJQ8)
- Trichodesmium erythraeum (strain IMS101): pstB (Q10YP7)
- Trichormus variabilis (strain ATCC 29413 / PCC 7937) (Anabaena variabilis): pstB1 (Q3MH62), pstB2 (Q3MBW2), pstB3 (Q3MA91), pstB4 (Q3M4H6), pstB5 (Q3M4H5)
- Tropheryma whipplei (strain TW08/27) (Whipple's bacillus): pstB (Q83HT1)
- Tropheryma whipplei (strain Twist) (Whipple's bacillus): pstB (Q83GE8)
- Ureaplasma parvum serovar 3 (strain ATCC 700970): pstB (Q9PQU3)
- Vibrio cholerae serotype O1 (strain ATCC 39315 / El Tor Inaba N16961): pstB1 (Q9KU04), pstB2 (Q9KN92)
- Vibrio parahaemolyticus serotype O3:K6 (strain RIMD 2210633): pstB1 (Q87S48), pstB2 (Q87G59)
- Vibrio vulnificus (strain CMCP6): pstB1 (Q8DEW5), pstB2 (Q8D3X4)
- Vibrio vulnificus (strain YJ016): pstB1 (Q7MNI7), pstB2 (Q7MFE8)
- Wolinella succinogenes (strain ATCC 29543 / DSM 1740 / CCUG 13145 / JCM 31913 / LMG 7466 / NCTC 11488 / FDC 602W) (Vibrio succinogenes): pstB (Q7M9G3)
- Xanthomonas campestris pv. campestris (strain 8004): pstB (Q4UT63)
- Xanthomonas campestris pv. campestris (strain ATCC 33913 / DSM 3586 / NCPPB 528 / LMG 568 / P 25): pstB (Q8PAG0)
- Xanthomonas citri pv. citri (strain 306): pstB (Q8PM59)
- Xanthomonas euvesicatoria pv. vesicatoria (strain 85-10) (Xanthomonas campestris pv. vesicatoria): pstB (Q3BV68)
- Xanthomonas oryzae pv. oryzae (strain KACC10331 / KXO85): pstB (Q5H002)
- Xanthomonas oryzae pv. oryzae (strain MAFF 311018): pstB (Q2P2Y5)
- Xylella fastidiosa (strain 9a5c): pstB (Q9PBK0)
- Xylella fastidiosa (strain Temecula1 / ATCC 700964): pstB (Q87C88)
- Yersinia pestis: pstB1 (Q8ZCX5), pstB2 (Q8Z9T1)
- Yersinia pestis bv. Antiqua (strain Antiqua): pstB1 (Q1C5N7), pstB2 (Q1C0A2)
- Yersinia pestis bv. Antiqua (strain Nepal516): pstB1 (Q1CK45), pstB2 (Q1CCI2)
- Yersinia pseudotuberculosis serotype I (strain IP32953): pstB1 (Q668E1), pstB2 (Q663R5)
- Zymomonas mobilis subsp. mobilis (strain ATCC 31821 / ZM4 / CP4): pstB (Q5NNN6)

This is EC 7.3.2.1, ABC-type phosphate transporter.
Other names: ABC phosphate transporter; phosphate-transporting ATPase
Class: Translocases (EC 7.-.-.-) > Catalysing the translocation of inorganic anions and their chelates (EC 7.3.-.-) > Linked to the hydrolysis of a nucleoside triphosphate (EC 7.3.2.-)
Comments:
- An ATP-binding cassette (ABC) type transporter, characterized by the presence of two similar ATP-binding domains/proteins and two integral membrane domains/proteins.
- A bacterial enzyme that interacts with an extracytoplasmic substrate binding protein and mediates the high affinity uptake of phosphate anions.
- Unlike P-type ATPases, it does not undergo phosphorylation during the transport process.
- Formerly EC 3.6.3.27.
